# Cell division protein kinase 19 (gene CDK19, UniProt Q9BWU1, HMDBP01484, locus 6q21); also called CDC2-related protein kinase 6, Cell division cycle 2-like protein kinase 6, Cyclin-dependent kinase 11, Death-preventing kinase

Organism: Homo sapiens
Type: enzyme
EC: 2.7.11.22
General function: Involved in protein kinase activity
Specific function: ATP + a protein = ADP + a phosphoprotein
Domains: Pkinase (PF00069)

## Associated metabolites
Adenosine triphosphate; ADP

## Gene Ontology
Function: protein kinase activity; protein serine/threonine kinase activity; transferase activity; atp binding; adenyl ribonucleotide binding; adenyl nucleotide binding; purine nucleoside binding; nucleoside binding; kinase activity; transferase activity, transferring phosphorus-containing groups; catalytic activity; binding
Process: metabolic process; phosphorus metabolic process; phosphate metabolic process; cellular metabolic process; phosphorylation; protein amino acid phosphorylation

## References
PMID 14574404, PMID 15489334, PMID 18691976, PMID 19369195, PMID 12168954, PMID 10470851